# DMPK
Organism: Homo sapiens
Modification: phosphorylation
Protein name: Myotonin-protein kinase

Substrates and sites (the sources may list a subunit or partner of the modifying enzyme):
- PLN: Ser16 [Reactome, dbPTM; PMID 15598648]
- PPP1R12A: Thr696 [HPRD, KEA, PhosphoSite, phosphoELM; PMID 10601309, 11931630, 12220642, 12600888, 18077418, 18212344, 18669648, 18767875, 11384979, 12563012, 12919947]
- SRF: Thr159 [PhosphoSite, REACH, SIGNOR, Sparser, phosphoELM; PMID 12809504, 19778940]